Organism: Gallus gallus (Chicken)

Member: 2-methoxy-6-polyprenyl-1,4-benzoquinol methylase, mitochondrial, gene COQ5, UniProt Q5ZLL5, EC 2.1.1.201
  a 2-methoxy-6-(all-trans-polyprenyl)benzene-1,4-diol + S-adenosyl-L-methionine = a 5-methoxy-2-methyl-3-(all-trans-polyprenyl)benzene-1,4-diol + S-adenosyl-L-homocysteine + H(+) [RHEA:28286]
  Location: Mitochondrion inner membrane; Peripheral membrane protein; Matrix side
  Function: Methyltransferase required for the conversion of 2-polyprenyl-6-methoxy-1,4-benzoquinol (DDMQH2) to 2-polyprenyl-3-methyl-6-methoxy-1,4-benzoquinol (DMQH2).
  Evidence for the pathway: by sequence model
Member: UbiA prenyltransferase domain-containing protein 1, gene UBIAD1, UniProt Q5ZKS8, EC 2.5.1.-, 2.5.1.39
  menadiol + (2E,6E,10E)-geranylgeranyl diphosphate => menaquinol-4 + diphosphate [RHEA:74083]
  all-trans-decaprenyl diphosphate + 4-hydroxybenzoate => 4-hydroxy-3-(all-trans-decaprenyl)benzoate + diphosphate [RHEA:44564]
  Location: Endoplasmic reticulum membrane; Multi-pass membrane protein. Golgi apparatus membrane; Multi-pass membrane protein. Mitochondrion membrane; Multi-pass membrane protein
  Function: Prenyltransferase that mediates the formation of menaquinone-4 (MK-4) and coenzyme Q10. MK-4 is a vitamin K2 isoform required for endothelial cell development. Mediates the conversion of phylloquinone (PK) into MK-4, probably by cleaving the side chain of phylloquinone (PK) to release 2-methyl-1,4-naphthoquinone (menadione; K3) and then prenylating it with geranylgeranyl pyrophosphate (GGPP) to form MK-4. Also plays a role in cardiovascular development independently of MK-4 biosynthesis, by acting as a coenzyme Q10 biosynthetic enzyme: coenzyme Q10, also named ubiquinone, plays an important antioxidant role in the cardiovascular system. Mediates biosynthesis of coenzyme Q10 in the Golgi membrane, leading to protect cardiovascular tissues from NOS3/eNOS-dependent oxidative stress.
  Evidence for the pathway: by similarity

Pathway: ubiquinone biosynthesis (cofactor biosynthesis) in Gallus gallus (Chicken).
